Relations of Homo sapiens tachysterol 3 in Recon X, through Pathway Commons
Pathway Commons derived these pairs by rule from the database's reactions. Any PMIDs belong to those reactions, and may not test the pair.

tachysterol 3 is produced from previtamin D3 [PMID 6281884].
tachysterol 3 is used to produce previtamin D3 [PMID 6281884].